Possible Homo sapiens genes, matched automatically to the figure's text: FH, PCK1, PCK2

Caption: Putative Simplified Model of Metabolic Pathways Responsible for Accumulation.Upregulated proteins detected by proteomic analysis are illustrated in pink, transcriptionally upregulated genes in red, and genes detected to be upregulated at both transcript and protein (proteomic) levels in brown. The metabolic processes in which these proteins are involved in subcellular organelles is shown according to KEGG pathway annotation. FH, fumarate hydratase; MDH, malate dehydrogenase; PEPCK, phosphoenolpyruvate carboxykinase; PK, pyruvate kinase (PK1, mitochondrial PK; PK2 and PK3, cytosolic PK); PDC, pyruvate dehydrogenase; PYC, pyruvate carboxylase; ME2, plastidial malic enzyme; ACC, acetyl-CoA carboxylase; MCAT, malonyl-CoA:ACP transacylase; KAS, 3-ketoacyl-ACP synthase; FAT, fatty acid acyl ACP thioesterases; GPAT, glycerol-3-phosphate O-acyltransferase; AGPAT, 1-acylglycerol-3-phosphate O-acyltransferase; PAP, phosphatic acid phosphatase; DGAT, diacylglycerol O-acyltransferase; PDAT, phospholipid:diacylglycerol acyltransferase; GCK, glucokinase; PFK, 6-phosphofructokinase; FBA, fructose bisphosphate aldolase (FBA3 and FBA4, cytosolic FBA); GAPDH, glyceraldehyde-3-phosphate dehydrogenase; ENR, enoyl-acyl carrier protein reductase; TPI, triose-phosphate isomerase.
Paper: Methylcrotonyl-CoA Carboxylase Regulates Triacylglycerol Accumulation in the Model Diatom Phaeodactylum tricornutum. Feng Ge, et al. Plant Cell. 2014 Apr;26(4):1681-1697. PMC4036579, F7
Pathway figure: Methylcrotonyl-CoA Carboxylase Regulates Triacylglycerol Accumulation in the Model Diatom Phaeodactylum tricornutum
